Complex: ACVR1B-ACVR2B-MSTN complex
Organism: Mammalia
Source: CORUM 5.0

Subunits:
- ACVR1B
- ACVR2B
- MSTN